NR1I3 (CAR) suppression leading to hepatic steatosis
Homo sapiens pathway, WikiPathways WP5661
Classified as: liver disease pathway; fatty liver disease; hepatocyte

Molecular Adverse Outcome Pathway for AOP 58, "NR1I3 (CAR) suppression leading to hepatic steatosis". Key Event nodes and the relationships between them are from AOP-Wiki RDF 97191db (2026-08-01); the green pathway nodes are the molecular pathways mapped to each Key Event and approved in the molAOP Builder (snapshot 2026-08-13).

How the pathway is wired (the order is not curated; it follows the arrows of the diagram):
1. KE456: Suppression, Constitutive androstane receptor, NR1I3 is linked to [Constitutive androstane receptor pathway]
2. KE456: Suppression, Constitutive androstane receptor, NR1I3 -> KE167: Activation, LXR
3. KE456: Suppression, Constitutive androstane receptor, NR1I3 -> KE228: peroxisome proliferator activated receptor promoter demethylation
4. KE167: Activation, LXR is linked to [Liver X receptor pathway]
5. KE167: Activation, LXR -> KE468: Inhibition, PPAR alpha
6. KE167: Activation, LXR -> KE457: Activation, SREBF1
7. KE167: Activation, LXR -> KE463: Up Regulation, FAS
8. KE167: Activation, LXR -> KE470: Up Regulation, Acetyl-CoA carboxylase-1 (ACC-1)
9. KE167: Activation, LXR -> KE66: Activation, ChREBP
10. KE167: Activation, LXR -> KE54: Up Regulation, CD36
11. KE167: Activation, LXR -> KE462: Up Regulation, SCD-1
12. KE468: Inhibition, PPAR alpha is linked to [PPAR-alpha pathway]
13. KE468: Inhibition, PPAR alpha is linked to [PPAR signaling]
14. KE468: Inhibition, PPAR alpha -> KE451: Inhibition, Mitochondrial fatty acid beta- oxidation
15. KE451: Inhibition, Mitochondrial fatty acid beta- oxidation is linked to [Fatty acid beta-oxidation]
16. KE451: Inhibition, Mitochondrial fatty acid beta- oxidation is linked to [Mitochondrial long chain fatty acid beta- oxidation]
17. KE451: Inhibition, Mitochondrial fatty acid beta- oxidation -> KE327: Accumulation, Fatty acid
18. KE327: Accumulation, Fatty acid is linked to [Fatty acid beta-oxidation]
19. KE327: Accumulation, Fatty acid is linked to [Fatty acid biosynthesis]
20. KE327: Accumulation, Fatty acid is linked to [Fatty acid transporters]
21. KE327: Accumulation, Fatty acid -> KE454: Increased, Triglyceride formation
22. KE327: Accumulation, Fatty acid -> KE459: Increase, Liver steatosis
23. KE454: Increased, Triglyceride formation is linked to [Triacylglyceride synthesis]
24. KE454: Increased, Triglyceride formation -> KE459: Increase, Liver steatosis
25. KE459: Increase, Liver steatosis is linked to [Fatty acid beta-oxidation]
26. KE459: Increase, Liver steatosis is linked to [Lipid metabolism pathway]
27. KE459: Increase, Liver steatosis is linked to [Fatty acid transporters]
28. KE459: Increase, Liver steatosis is linked to [Fatty acid and lipoprotein transport in hepatocytes]
29. KE457: Activation, SREBF1 is linked to [Sterol regulatory element-binding proteins (SREBP) signaling]
30. KE457: Activation, SREBF1 -> KE462: Up Regulation, SCD-1
31. KE462: Up Regulation, SCD-1 -> KE454: Increased, Triglyceride formation
32. KE463: Up Regulation, FAS -> KE458: Increased, De Novo FA synthesis
33. KE458: Increased, De Novo FA synthesis is linked to [Fatty acid biosynthesis]
34. KE458: Increased, De Novo FA synthesis -> KE327: Accumulation, Fatty acid
35. KE470: Up Regulation, Acetyl-CoA carboxylase-1 (ACC-1) -> KE458: Increased, De Novo FA synthesis
36. KE66: Activation, ChREBP -> KE458: Increased, De Novo FA synthesis
37. KE54: Up Regulation, CD36 -> KE465: Increased, Fatty acid influx
38. KE465: Increased, Fatty acid influx is linked to [Fatty acid transporters]
39. KE465: Increased, Fatty acid influx -> KE327: Accumulation, Fatty acid
40. KE228: peroxisome proliferator activated receptor promoter demethylation is linked to [PPAR signaling]
41. KE228: peroxisome proliferator activated receptor promoter demethylation -> KE457: Activation, SREBF1
42. KE228: peroxisome proliferator activated receptor promoter demethylation -> KE465: Increased, Fatty acid influx

Linked pathways: Fatty acid transporters; Fatty acid beta-oxidation; Fatty acid biosynthesis; PPAR-alpha pathway; PPAR signaling; Sterol regulatory element-binding proteins (SREBP) signaling; Fatty acid and lipoprotein transport in hepatocytes; Lipid metabolism pathway; Mitochondrial long chain fatty acid beta- oxidation; Constitutive androstane receptor pathway; Triacylglyceride synthesis; Liver X receptor pathway
Notes on components:
- [Fatty acid transporters]: molAOP Builder mapping: high confidence, causative connection; assessment relationship=None, basis=None, specificity=None, coverage=None; approved 2026-04-12T21:39:43.862998
- [Fatty acid transporters]: molAOP Builder mapping: medium confidence, causative connection; assessment relationship=causative, basis=likely, specificity=includes, coverage=keysteps; approved 2026-07-29T16:51:24.931048
- [Fatty acid beta-oxidation]: molAOP Builder mapping: high confidence, causative connection; assessment relationship=causative, basis=known, specificity=includes, coverage=keysteps; approved 2026-07-29T16:51:24.931201
- [Fatty acid biosynthesis]: molAOP Builder mapping: high confidence, causative connection; assessment relationship=causative, basis=known, specificity=specific, coverage=complete; approved 2026-07-29T16:50:52.850414
- [Fatty acid beta-oxidation]: molAOP Builder mapping: high confidence, causative connection; assessment relationship=causative, basis=known, specificity=specific, coverage=complete; approved 2026-07-29T16:51:24.930192
- [PPAR-alpha pathway]: molAOP Builder mapping: high confidence, responsive connection; assessment relationship=None, basis=None, specificity=None, coverage=None; approved 2025-09-25T13:19:49
- [PPAR signaling]: molAOP Builder mapping: medium confidence, causative connection; assessment relationship=causative, basis=possible, specificity=includes, coverage=minor; approved 2026-07-29T16:51:24.931857
- [Sterol regulatory element-binding proteins (SREBP) signaling]: molAOP Builder mapping: high confidence, causative connection; assessment relationship=causative, basis=known, specificity=specific, coverage=complete; approved 2026-07-29T16:50:55.608155
- [Fatty acid and lipoprotein transport in hepatocytes]: molAOP Builder mapping: medium confidence, causative connection; assessment relationship=causative, basis=likely, specificity=includes, coverage=keysteps; approved 2026-07-29T16:50:50.246329
- [PPAR signaling]: molAOP Builder mapping: high confidence, causative connection; assessment relationship=causative, basis=known, specificity=includes, coverage=keysteps; approved 2026-07-29T16:50:47.586125
- [Lipid metabolism pathway]: molAOP Builder mapping: high confidence, other connection; assessment relationship=None, basis=None, specificity=None, coverage=None; approved 2026-04-12T16:58:26.778742
- [Mitochondrial long chain fatty acid beta- oxidation]: molAOP Builder mapping: high confidence, causative connection; assessment relationship=causative, basis=known, specificity=specific, coverage=keysteps; approved 2026-07-29T16:51:24.926471
- [Fatty acid beta-oxidation]: molAOP Builder mapping: medium confidence, undefined connection; assessment relationship=None, basis=None, specificity=None, coverage=None; approved 2026-04-12T16:58:52.473186
- [Constitutive androstane receptor pathway]: molAOP Builder mapping: high confidence, causative connection; assessment relationship=causative, basis=known, specificity=specific, coverage=keysteps; approved 2026-07-29T16:50:57.938639
- [Triacylglyceride synthesis]: molAOP Builder mapping: high confidence, causative connection; assessment relationship=causative, basis=known, specificity=specific, coverage=complete; approved 2026-07-29T16:50:59.732885
- [Fatty acid biosynthesis]: molAOP Builder mapping: medium confidence, causative connection; assessment relationship=causative, basis=possible, specificity=includes, coverage=minor; approved 2026-07-29T16:51:24.931128
- [Liver X receptor pathway]: molAOP Builder mapping: high confidence, causative connection; assessment relationship=causative, basis=known, specificity=specific, coverage=keysteps; approved 2026-07-29T16:51:24.932367
- [Fatty acid transporters]: molAOP Builder mapping: medium confidence, undefined connection; assessment relationship=None, basis=None, specificity=None, coverage=None; approved 2026-04-12T16:58:33.573911
References:
- Martens M et al. (2022) Providing Adverse Outcome Pathways from the AOP-Wiki in a Semantic Web Format to Increase Usability and Accessibility of the Content Appl In Vitro Toxicol. PMID 35388368
- Martens M et al. (2018) Introducing WikiPathways as a Data-Source to Support Adverse Outcome Pathways for Regulatory Risk Assessment of Chemicals and Nanomaterials Front Genet. PMID 30622555